A biochemical reaction

Equation:
Ethyl (R)-3-hydroxyhexanoate + NADP+ <=> Ethyl 3-oxohexanoate + NADPH + H+

Compounds:
* NADPH (C00005, C21H30N7O17P3)
* NADP+ (C00006, C21H29N7O17P3)
* H+ (C00080, H)
* Ethyl 3-oxohexanoate (C02975, C8H14O3)
* Ethyl (R)-3-hydroxyhexanoate (C03864, C8H16O3)

Substrate-product pairs:
* NADPH / NADP+ (RC00001)
* Ethyl 3-oxohexanoate / Ethyl (R)-3-hydroxyhexanoate (RC00029)

Name of this reaction: ethyl-(R)-3-hydroxyhexanoate:NADP+ 3-oxidoreductase
KEGG reaction R04105

Enzymes:
* 1.2.1.56 Transferred to (EC 1.1.1.279)

Cross-references:
* RHEA: 24355
